MTR10 (SGD:S000005686)
GO-CAM causal activity model. Organism: Saccharomyces cerevisiae S288C.

Annotated activities:
- MTR10 acts in RNA import into nucleus [PMID 16040803, PMID 17409072]
- MTR10 acts in tRNA transport [PMID 17409072, PMID 20032305]
- MTR10 acts in RNA localization [PMID 12167699]
- MTR10 acts in protein import into nucleus [PMID 9412460, PMID 9545233]
- MTR10 acts in protein import into nucleus (input NPL3) [PMID 9412460, PMID 9545233]
- MTR10 acts in snRNA import into nucleus [PMID 31189105]
- MTR10 has nuclear import signal receptor activity [PMID 9545233]
Other statements:
- MTR10 (located in cytoplasm) [PMID 22842922]
- MTR10 (located in cytoplasm) [PMID 9412460]
- MTR10 (located in nuclear periphery) [PMID 22842922]
- MTR10 (located in nucleus) [PMID 9545233]